Type: complex
Organism: Homo sapiens

Curated causal relations that act on it:
1. CECR2 (Chromatin remodeling regulator CECR2) is a component of [this complex].
  Evidence (PMID 15640247; Homo sapiens, central nervous system): Biochemical isolation of CECR2 revealed the presence of this protein as a component of a novel heterodimeric complex termed CECR2-containing remodeling factor ([this complex]). [this complex] comprises CECR2 and the ATP-dependent chromatin remodeler SNF2L, a mammalian ISWI ortholog expressed predominantly in the central nervous system. [this complex] is capable of remodeling chromatin in vitro and displays an ATP hydrolyzing activity that is stimulated by nucleosomes. Together, these data identify a novel chromatin remodeling complex with a critical role in neurulation.
2. SMARCA2 (SWI/SNF-related matrix-associated actin-dependent regulator of chromatin subfamily A member 2) is a component of [this complex].
  Evidence (PMID 15640247; Homo sapiens, central nervous system): Biochemical isolation of CECR2 revealed the presence of this protein as a component of a novel heterodimeric complex termed CECR2-containing remodeling factor ([this complex]). [this complex] comprises CECR2 and the ATP-dependent chromatin remodeler SNF2L, a mammalian ISWI ortholog expressed predominantly in the central nervous system. [this complex] is capable of remodeling chromatin in vitro and displays an ATP hydrolyzing activity that is stimulated by nucleosomes. Together, these data identify a novel chromatin remodeling complex with a critical role in neurulation.

Regulated entity: CERF
Identifier: SIGNOR-C340
Members: SMARCA2, CECR2